Organism: Homo sapiens
Source: DisGeNet, disease

Members (6):
CYP17A1, CYP2D6, GRIA1, GRIA3, GRIK2, PRL

Category: Psychosexual Disorders